GRIA4
Type: protein
Organism: Homo sapiens
Identifier: P48058
Protein name: Glutamate receptor 4

Targets:
1. GRIA4 up-regulates Excitatory_synaptic_transmission (phenotype) (indirect). PMID 30825796
2. GRIA4 up-regulates the quantity of calcium(2+) (small molecule) by relocalization. PMID 29953871